MNXR194634: reaction in the MetaNetX namespace

Reaction: GpCpCpA + tRNA 3'-end (ribonucleotide 3'-phosphate) = (tRNA)-3'-end (ribonucleoside 5'-phosphate)-(guanosyl 5'-phosphate)-(cytosyl 5'-phosphate)-(cytosyl 5'-phosphate)-(adenosine 5'-phosphate) + H2O
Not balanced or not checked.
Compounds:
- GpCpCpA (MNXM1128615; chebi:167197), C38H46N16O25P3, charge -3, SMILES NC1=NC(=O)N([C@@H]2O[C@H](COP(=O)([O-])O[C@H]3[C@@H](O)[C@H](N4C=CC(N)=NC4=O)O[C@@H]3COP(=O)([O-])O[C@H]3[C@@H](O)[C@H](N4C=NC5=C4N=C(N)NC5=O)O[C@@H]3CO)[C@@H](OP(=O)([O-])OC[C@H]3O[C@@H](N4C=NC5=C4N=CN=C5N)[C@H](O)[C@@H]3O)[C@H]2O)C=C1
- tRNA 3'-end (ribonucleotide 3'-phosphate) (MNXM1135055; rheaG:17076)
- (tRNA)-3'-end (ribonucleoside 5'-phosphate)-(guanosyl 5'-phosphate)-(cytosyl 5'-phosphate)-(cytosyl 5'-phosphate)-(adenosine 5'-phosphate) (MNXM1135054; rheaG:17075)
- H2O (WATER; mnx:WATER), H2O, charge 0, SMILES [H]O[H]

The same reaction in each source database:
- Rhea 66608: (tRNA)-3'-end (ribonucleoside 5'-phosphate)-(guanosyl 5'-phosphate)-(cytosyl 5'-phosphate)-(cytosyl 5'-phosphate)-(adenosine 5'-phosphate) + H2O = GpCpCpA + tRNA 3'-end (ribonucleotide 3'-phosphate) + H(+)
